Pathway figure: Mechanism of action of paeoniae radix rubra–angelicae sinensis radix drug pair in the treatment of rheumatoid arthritis through PI3K/AKT/NFKB signaling pathway
Paper: The mechanism of action of paeoniae radix rubra–angelicae sinensis radix drug pair in the treatment of rheumatoid arthritis through PI3K/AKT/NF-κB signaling pathway. Jia Li, et al. Front Pharmacol. 2023;14:1113810. PMC10040578, F1

Caption: Detailed flowchart of the study.
